Curated chemical-gene interactions, Comparative Toxicogenomics Database (part 19 of 27)
Organism: Mus musculus

- [Choline deficiency co-treated with Folic Acid deficiency co-treated with the compound deficiency] results in decreased expression of PROK1 mRNA (PMID 29127188)
- [the compound deficiency co-treated with Choline deficiency co-treated with Folic Acid deficiency] results in decreased methylation of PROK2 gene (PMID 20938992)
- [the compound deficiency co-treated with Choline deficiency co-treated with Folic Acid deficiency] results in increased expression of PROM1 mRNA (PMID 20938992)
- [the compound deficiency co-treated with Choline deficiency co-treated with Folic Acid deficiency] results in decreased methylation of PRPF4B gene (PMID 20938992)
- [the compound deficiency co-treated with Choline deficiency co-treated with Folic Acid deficiency] results in increased methylation of PRPF8 gene (PMID 20938992)
- [the compound deficiency co-treated with Choline deficiency co-treated with Folic Acid deficiency] results in increased methylation of PRPS1L3 gene (PMID 20938992)
- [the compound deficiency co-treated with Choline deficiency co-treated with Folic Acid deficiency] results in increased methylation of PRR15 gene (PMID 20938992)
- [the compound deficiency co-treated with Choline deficiency co-treated with Folic Acid deficiency] results in increased expression of PRR15L mRNA (PMID 20938992)
- [the compound deficiency co-treated with Choline deficiency co-treated with Folic Acid deficiency] results in decreased methylation of PRRX1 gene (PMID 20938992)
- [the compound deficiency co-treated with Choline deficiency co-treated with Folic Acid deficiency] results in decreased methylation of PRRX2 gene (PMID 20938992)
- [the compound deficiency co-treated with Choline deficiency co-treated with Folic Acid deficiency] results in increased expression of PRSS16 mRNA (PMID 20938992)
- [the compound deficiency co-treated with Choline deficiency co-treated with Folic Acid deficiency] results in increased expression of PRSS23 mRNA (PMID 20938992)
- [the compound deficiency co-treated with Choline deficiency co-treated with Folic Acid deficiency] results in decreased expression of PRSS29 mRNA (PMID 20938992)
- [the compound deficiency co-treated with Choline deficiency co-treated with Folic Acid deficiency] results in decreased methylation of and results in increased expression of PRSS36 (PMID 20938992)
- [the compound deficiency co-treated with Choline deficiency co-treated with Folic Acid deficiency] results in decreased methylation of PRSS36 gene (PMID 20938992)
- [the compound co-treated with Choline co-treated with Folic Acid co-treated with Betaine co-treated with Vitamin B 12 co-treated with Zinc co-treated with Phenobarbital] results in increased expression of PRSS8 mRNA (PMID 33549593)
- [the compound deficiency co-treated with Choline deficiency co-treated with Folic Acid deficiency] results in increased expression of PRSS8 mRNA (PMID 20938992)
- [the compound deficiency co-treated with Choline deficiency co-treated with Folic Acid deficiency] results in increased expression of PRTG mRNA (PMID 20938992)
- [the compound deficiency co-treated with Choline deficiency co-treated with Folic Acid deficiency] results in decreased methylation of PRTN3 gene (PMID 20938992)
- [the compound deficiency co-treated with Choline deficiency co-treated with Folic Acid deficiency] results in increased expression of PSAT1 mRNA (PMID 20938992)
- [the compound deficiency co-treated with Choline deficiency co-treated with Folic Acid deficiency] results in increased expression of PSD4 mRNA (PMID 20938992)
- [the compound deficiency co-treated with Choline deficiency co-treated with Folic Acid deficiency] results in decreased methylation of PSMB7 gene (PMID 20938992)
- [the compound deficiency co-treated with Choline deficiency co-treated with Folic Acid deficiency] results in increased expression of PSMC3IP mRNA (PMID 20938992)
- [the compound deficiency co-treated with Choline deficiency co-treated with Folic Acid deficiency] results in decreased methylation of PSMC4 gene (PMID 20938992)
- [the compound deficiency co-treated with Choline deficiency co-treated with Folic Acid deficiency] results in increased methylation of PSMD3 gene (PMID 20938992)
- [the compound deficiency co-treated with Choline deficiency co-treated with Folic Acid deficiency] results in increased methylation of PSMG3 gene (PMID 20938992)
- [Choline deficiency co-treated with Folic Acid deficiency co-treated with the compound deficiency] results in increased expression of PSRC1 mRNA (PMID 29127188)
- [the compound deficiency co-treated with Choline deficiency co-treated with Folic Acid deficiency] results in increased expression of PSRC1 mRNA (PMID 20938992)
- [the compound deficiency co-treated with Choline deficiency co-treated with Folic Acid deficiency] results in increased expression of PSTPIP1 mRNA (PMID 20938992)
- [the compound deficiency co-treated with Choline deficiency co-treated with Folic Acid deficiency] results in decreased expression of PSTPIP2 mRNA (PMID 20938992)
- [the compound deficiency co-treated with Choline deficiency co-treated with Folic Acid deficiency] results in increased expression of PTAFR mRNA (PMID 20938992)
- [the compound deficiency co-treated with Choline deficiency co-treated with Folic Acid deficiency] results in increased expression of PTAR1 mRNA (PMID 20938992)
- [the compound deficiency co-treated with Choline deficiency co-treated with Folic Acid deficiency] results in decreased methylation of PTBP1 gene (PMID 20938992)
- [the compound deficiency co-treated with Choline deficiency co-treated with Folic Acid deficiency] results in increased expression of PTBP3 mRNA (PMID 20938992)
- [the compound deficiency co-treated with Choline deficiency co-treated with Folic Acid deficiency] results in increased methylation of PTCH1 gene (PMID 20938992)
- [the compound deficiency co-treated with Choline deficiency co-treated with Folic Acid deficiency] results in increased methylation of PTCH2 gene (PMID 20938992)
- [the compound deficiency co-treated with Choline deficiency co-treated with Folic Acid deficiency] results in decreased methylation of PTEN gene (PMID 20938992)
- [the compound deficiency co-treated with Choline deficiency co-treated with Folic Acid deficiency] results in decreased methylation of PTF1A gene (PMID 20938992)
- [the compound deficiency co-treated with Choline deficiency co-treated with Folic Acid deficiency] results in increased methylation of PTGER3 gene (PMID 20938992)
- [the compound deficiency co-treated with Choline deficiency co-treated with Folic Acid deficiency] results in increased expression of PTGER4 mRNA (PMID 20938992)
- [the compound deficiency co-treated with Choline deficiency co-treated with Folic Acid deficiency] results in increased expression of PTGFRN mRNA (PMID 20938992)
- [the compound deficiency co-treated with Choline deficiency co-treated with Folic Acid deficiency] results in increased expression of PTGIR mRNA (PMID 20938992)
- [the compound deficiency co-treated with Choline deficiency co-treated with Folic Acid deficiency] results in increased expression of PTGR1 mRNA (PMID 20938992)
- [the compound deficiency co-treated with Choline deficiency co-treated with Folic Acid deficiency] results in decreased methylation of PTGR2 gene (PMID 20938992)
- [the compound deficiency co-treated with Choline deficiency co-treated with Dietary Fats co-treated with cyanoginosin LR] results in increased expression of PTGS2 protein (PMID 34416350)
- [the compound deficiency co-treated with Choline deficiency] results in increased expression of PTGS2 mRNA (PMID 20697377, 22915297)
- Quercetin inhibits the reaction [[the compound deficiency co-treated with Choline deficiency] results in increased expression of PTGS2 mRNA] (PMID 22915297)
- [the compound deficiency co-treated with Choline deficiency co-treated with Folic Acid deficiency] results in decreased expression of PTH2 mRNA (PMID 20938992)
- [the compound deficiency co-treated with Choline deficiency co-treated with Folic Acid deficiency] results in decreased expression of PTK2B mRNA (PMID 20938992)
- [the compound deficiency co-treated with Choline deficiency co-treated with Folic Acid deficiency] results in decreased methylation of PTMA gene (PMID 20938992)
- [the compound deficiency co-treated with Choline deficiency co-treated with Folic Acid deficiency] results in increased expression of PTP4A3 mRNA (PMID 20938992)
- [the compound deficiency co-treated with Choline deficiency co-treated with Folic Acid deficiency] results in increased expression of PTPN13 mRNA (PMID 20938992)
- [the compound deficiency co-treated with Choline deficiency co-treated with Folic Acid deficiency] results in decreased methylation of and results in increased expression of PTPN14 (PMID 20938992)
- [the compound deficiency co-treated with Choline deficiency co-treated with Folic Acid deficiency] results in decreased methylation of PTPN14 gene (PMID 20938992)
- [the compound deficiency co-treated with Choline deficiency co-treated with Folic Acid deficiency] results in increased expression of PTPN14 mRNA (PMID 20938992)
- [the compound deficiency co-treated with Choline deficiency co-treated with Folic Acid deficiency] results in increased expression of PTPN18 mRNA (PMID 20938992)
- [the compound deficiency co-treated with Choline deficiency co-treated with Folic Acid deficiency] results in decreased methylation of PTPN23 gene (PMID 20938992)
- [the compound deficiency co-treated with Choline deficiency co-treated with Folic Acid deficiency] results in decreased expression of PTPN3 mRNA (PMID 20938992)
- [the compound deficiency co-treated with Choline deficiency co-treated with Folic Acid deficiency] results in increased expression of PTPN7 mRNA (PMID 20938992)
- [the compound deficiency co-treated with Choline deficiency co-treated with Folic Acid deficiency] results in decreased expression of PTPRD mRNA (PMID 20938992)
- [the compound deficiency co-treated with Choline deficiency co-treated with Folic Acid deficiency] results in decreased methylation of and results in increased expression of PTPRE (PMID 20938992)
- [the compound deficiency co-treated with Choline deficiency co-treated with Folic Acid deficiency] results in decreased methylation of PTPRE gene (PMID 20938992)
- [the compound deficiency co-treated with Choline deficiency co-treated with Folic Acid deficiency] results in increased expression of PTPRE mRNA (PMID 20938992)
- [the compound deficiency co-treated with Choline deficiency co-treated with Folic Acid deficiency] results in decreased expression of PTPRF mRNA (PMID 20938992)
- [the compound deficiency co-treated with Choline deficiency co-treated with Folic Acid deficiency] results in decreased methylation of PTPRF gene (PMID 20938992)
- [the compound deficiency co-treated with Choline deficiency co-treated with Folic Acid deficiency] results in decreased expression of PTPRK mRNA (PMID 20938992)
- [the compound deficiency co-treated with Choline deficiency co-treated with Folic Acid deficiency] results in increased methylation of PTPRM gene (PMID 20938992)
- [the compound deficiency co-treated with Choline deficiency co-treated with Folic Acid deficiency] results in decreased expression of PTPRN mRNA (PMID 20938992)
- [the compound deficiency co-treated with Choline deficiency co-treated with Folic Acid deficiency] results in increased methylation of PTPRN gene (PMID 20938992)
- [the compound deficiency co-treated with Choline deficiency co-treated with Folic Acid deficiency] results in increased expression of PTPRO mRNA (PMID 20938992)
- [the compound deficiency co-treated with Choline deficiency co-treated with Folic Acid deficiency] results in decreased methylation of and results in increased expression of PTPRS (PMID 20938992)
- [the compound deficiency co-treated with Choline deficiency co-treated with Folic Acid deficiency] results in increased expression of PTPRS mRNA (PMID 20938992)
- [the compound deficiency co-treated with Choline deficiency co-treated with Folic Acid deficiency] results in increased methylation of PTPRS gene (PMID 20938992)
- [the compound deficiency co-treated with Choline deficiency co-treated with Folic Acid deficiency] results in increased methylation of PTPRU gene (PMID 20938992)
- [the compound deficiency co-treated with Choline deficiency co-treated with Folic Acid deficiency] results in increased expression of PTRH1 mRNA (PMID 20938992)
- [the compound deficiency co-treated with Choline deficiency co-treated with Folic Acid deficiency] results in decreased expression of PURG mRNA (PMID 20938992)
- [the compound deficiency co-treated with Choline deficiency co-treated with Folic Acid deficiency] results in increased methylation of PUS10 gene (PMID 20938992)
- [the compound deficiency co-treated with Choline deficiency co-treated with Folic Acid deficiency] results in increased methylation of PUS3 gene (PMID 20938992)
- [the compound deficiency co-treated with Choline deficiency co-treated with Folic Acid deficiency] results in decreased methylation of PXMP2 gene (PMID 20938992)
- [the compound deficiency co-treated with Choline deficiency co-treated with Folic Acid deficiency] results in increased expression of PYCARD mRNA (PMID 20938992)
- [the compound deficiency co-treated with Choline deficiency co-treated with Folic Acid deficiency] results in increased expression of PYCR1 mRNA (PMID 20938992)
- [the compound deficiency co-treated with Choline deficiency co-treated with Folic Acid deficiency] results in increased expression of PYGB mRNA (PMID 20938992)
- [the compound deficiency co-treated with Choline deficiency co-treated with Folic Acid deficiency] results in decreased methylation of PYGO1 gene (PMID 20938992)
- [the compound deficiency co-treated with Choline deficiency co-treated with Folic Acid deficiency] results in decreased expression of PZP mRNA (PMID 20938992)
- [the compound deficiency co-treated with Choline deficiency co-treated with Folic Acid deficiency] results in decreased methylation of QPCT gene (PMID 20938992)
- [the compound deficiency co-treated with Choline deficiency co-treated with Folic Acid deficiency] results in increased expression of QPCT mRNA (PMID 20938992)
- [the compound deficiency co-treated with Choline deficiency co-treated with Folic Acid deficiency] results in decreased methylation of QSOX1 gene (PMID 20938992)
- [the compound deficiency co-treated with Choline deficiency co-treated with Folic Acid deficiency] results in decreased expression of RAB11FIP3 mRNA (PMID 20938992)
- [the compound deficiency co-treated with Choline deficiency co-treated with Folic Acid deficiency] results in increased expression of RAB11FIP5 mRNA (PMID 20938992)
- [the compound deficiency co-treated with Choline deficiency co-treated with Folic Acid deficiency] results in increased methylation of RAB12 gene (PMID 20938992)
- [the compound deficiency co-treated with Choline deficiency co-treated with Folic Acid deficiency] results in decreased methylation of RAB14 gene (PMID 20938992)
- [the compound deficiency co-treated with Choline deficiency co-treated with Folic Acid deficiency] results in increased expression of RAB15 mRNA (PMID 20938992)
- [the compound deficiency co-treated with Choline deficiency co-treated with Folic Acid deficiency] results in increased expression of RAB19 mRNA (PMID 20938992)
- [the compound deficiency co-treated with Choline deficiency co-treated with Folic Acid deficiency] results in decreased methylation of RAB1A gene (PMID 20938992)
- [the compound deficiency co-treated with Choline deficiency co-treated with Folic Acid deficiency] results in increased expression of RAB25 mRNA (PMID 20938992)
- [the compound deficiency co-treated with Choline deficiency co-treated with Folic Acid deficiency] results in increased expression of RAB27B mRNA (PMID 20938992)
- [the compound deficiency co-treated with Choline deficiency co-treated with Folic Acid deficiency] results in decreased methylation of RAB28 gene (PMID 20938992)
- [the compound deficiency co-treated with Choline deficiency co-treated with Folic Acid deficiency] results in increased expression of RAB31 mRNA (PMID 20938992)
- [the compound deficiency co-treated with Choline deficiency co-treated with Folic Acid deficiency] results in increased methylation of RAB39 gene (PMID 20938992)
- [the compound deficiency co-treated with Choline deficiency co-treated with Folic Acid deficiency] results in increased methylation of RAB43 gene (PMID 20938992)
- [the compound deficiency co-treated with Choline deficiency co-treated with Folic Acid deficiency] results in decreased expression of RAB5B mRNA (PMID 20938992)
- [the compound deficiency co-treated with Choline deficiency co-treated with Folic Acid deficiency] results in increased expression of RAB8B mRNA (PMID 20938992)
- [the compound deficiency co-treated with Choline deficiency co-treated with Folic Acid deficiency] results in decreased expression of RABGAP1L mRNA (PMID 20938992)
- [the compound deficiency co-treated with Choline deficiency co-treated with Folic Acid deficiency] results in increased expression of RAC2 mRNA (PMID 20938992)
- [the compound deficiency co-treated with Choline deficiency co-treated with Folic Acid deficiency] results in decreased methylation of and results in increased expression of RAD23B (PMID 20938992)
- [the compound deficiency co-treated with Choline deficiency co-treated with Folic Acid deficiency] results in decreased methylation of RAD23B gene (PMID 20938992)
- [the compound deficiency co-treated with Choline deficiency co-treated with Folic Acid deficiency] results in decreased methylation of and results in increased expression of RAD51 (PMID 20938992)
- [the compound deficiency co-treated with Choline deficiency co-treated with Folic Acid deficiency] results in decreased methylation of RAD51 gene (PMID 20938992)
- [the compound deficiency co-treated with Choline deficiency co-treated with Folic Acid deficiency] results in increased expression of RAD51 mRNA (PMID 20938992)
- [the compound deficiency co-treated with Choline deficiency co-treated with Folic Acid deficiency] results in increased expression of RAD51AP1 mRNA (PMID 20938992)
- [the compound deficiency co-treated with Choline deficiency co-treated with Folic Acid deficiency] results in increased expression of RAD9B mRNA (PMID 20938992)
- [the compound deficiency co-treated with Choline deficiency co-treated with Folic Acid deficiency] results in increased expression of RALGDS mRNA (PMID 20938992)
- [the compound deficiency co-treated with Choline deficiency co-treated with Folic Acid deficiency] results in increased expression of RAMP1 mRNA (PMID 20938992)
- [the compound deficiency co-treated with Choline deficiency co-treated with Folic Acid deficiency] results in decreased methylation of RAMP2 gene (PMID 20938992)
- [the compound deficiency co-treated with Choline deficiency co-treated with Folic Acid deficiency] results in decreased methylation of RANBP2 gene (PMID 20938992)
- [the compound deficiency co-treated with Choline deficiency co-treated with Folic Acid deficiency] results in decreased methylation of RANBP6 gene (PMID 20938992)
- [the compound deficiency co-treated with Choline deficiency co-treated with Folic Acid deficiency] results in decreased methylation of and results in increased expression of RAP1GAP2 (PMID 20938992)
- [the compound deficiency co-treated with Choline deficiency co-treated with Folic Acid deficiency] results in decreased methylation of RAP1GAP2 gene (PMID 20938992)
- [the compound deficiency co-treated with Choline deficiency co-treated with Folic Acid deficiency] results in increased expression of RAP1GAP2 mRNA (PMID 20938992)
- [the compound deficiency co-treated with Choline deficiency co-treated with Folic Acid deficiency] results in increased expression of RAP2B mRNA (PMID 20938992)
- [the compound deficiency co-treated with Choline deficiency co-treated with Folic Acid deficiency] results in decreased methylation of RAP2C gene (PMID 20938992)
- [the compound deficiency co-treated with Choline deficiency co-treated with Folic Acid deficiency] results in increased methylation of RAPGEF5 gene (PMID 20938992)
- [the compound deficiency co-treated with Choline deficiency co-treated with Folic Acid deficiency] results in increased methylation of RARA gene (PMID 20938992)
- [the compound deficiency co-treated with Choline deficiency co-treated with Folic Acid deficiency] results in increased expression of RASA2 mRNA (PMID 20938992)
- [the compound deficiency co-treated with Choline deficiency co-treated with Folic Acid deficiency] results in increased expression of RASA4 mRNA (PMID 20938992)
- [the compound deficiency co-treated with Choline deficiency co-treated with Folic Acid deficiency] results in increased expression of RASAL1 mRNA (PMID 20938992)
- [the compound deficiency co-treated with Choline deficiency co-treated with Folic Acid deficiency] results in increased expression of RASD1 mRNA (PMID 20938992)
- [the compound deficiency co-treated with Choline deficiency co-treated with Folic Acid deficiency] results in increased methylation of RASEF gene (PMID 20938992)
- [the compound deficiency co-treated with Choline deficiency co-treated with Folic Acid deficiency] results in decreased methylation of RASGRP2 gene (PMID 20938992)
- [the compound deficiency co-treated with Choline deficiency co-treated with Folic Acid deficiency] results in increased methylation of RASIP1 gene (PMID 20938992)
- [the compound deficiency co-treated with Choline deficiency co-treated with Folic Acid deficiency] results in increased expression of RASL11A mRNA (PMID 20938992)
- [the compound deficiency co-treated with Choline deficiency co-treated with Folic Acid deficiency] results in increased expression of RASL11B mRNA (PMID 20938992)
- [the compound deficiency co-treated with Choline deficiency co-treated with Folic Acid deficiency] results in increased methylation of RASSF2 gene (PMID 20938992)
- [the compound deficiency co-treated with Choline deficiency co-treated with Folic Acid deficiency] results in decreased expression of RASSF3 mRNA (PMID 20938992)
- [the compound deficiency co-treated with Choline deficiency co-treated with Folic Acid deficiency] results in increased expression of RASSF4 mRNA (PMID 20938992)
- [the compound deficiency co-treated with Choline deficiency co-treated with Folic Acid deficiency] results in decreased methylation of RASSF5 gene (PMID 20938992)
- [the compound deficiency co-treated with Choline deficiency co-treated with Folic Acid deficiency] results in increased expression of RASSF9 mRNA (PMID 20938992)
- [the compound deficiency co-treated with Choline deficiency co-treated with Folic Acid deficiency] results in decreased expression of RBBP4 mRNA (PMID 20938992)
- [the compound deficiency co-treated with Choline deficiency co-treated with Folic Acid deficiency] results in increased methylation of RBM13 gene (PMID 20938992)
- [the compound deficiency co-treated with Choline deficiency co-treated with Folic Acid deficiency] results in increased methylation of RBM14 gene (PMID 20938992)
- [the compound deficiency co-treated with Choline deficiency co-treated with Folic Acid deficiency] results in increased methylation of RBM15 gene (PMID 20938992)
- [the compound deficiency co-treated with Choline deficiency co-treated with Folic Acid deficiency] results in decreased methylation of RBM19 gene (PMID 20938992)
- [the compound deficiency co-treated with Choline deficiency co-treated with Folic Acid deficiency] results in increased expression of RBM3 mRNA (PMID 20938992)
- [the compound deficiency co-treated with Choline deficiency co-treated with Folic Acid deficiency] results in decreased methylation of RBM6 gene (PMID 20938992)
- [the compound deficiency co-treated with Choline deficiency co-treated with Folic Acid deficiency] results in increased methylation of RBMS1 gene (PMID 20938992)
- [the compound deficiency co-treated with Choline deficiency co-treated with Folic Acid deficiency] results in increased expression of RBMS3 mRNA (PMID 20938992)
- [the compound deficiency co-treated with Choline deficiency co-treated with Folic Acid deficiency] results in decreased methylation of RBMX gene (PMID 20938992)
- [the compound deficiency co-treated with Choline deficiency co-treated with Folic Acid deficiency] results in decreased methylation of and results in increased expression of RBMX2 (PMID 20938992)
- [the compound deficiency co-treated with Choline deficiency co-treated with Folic Acid deficiency] results in decreased methylation of RBMX2 gene (PMID 20938992)
- [the compound deficiency co-treated with Choline deficiency co-treated with Folic Acid deficiency] results in increased expression of RBMX2 mRNA (PMID 20938992)
- [the compound deficiency co-treated with Choline deficiency co-treated with Folic Acid deficiency] results in increased expression of RBP1 mRNA (PMID 20938992)
- [the compound deficiency co-treated with Choline deficiency co-treated with Folic Acid deficiency] results in decreased methylation of RBP4 gene (PMID 20938992)
- [the compound deficiency co-treated with Choline deficiency co-treated with Folic Acid deficiency] results in decreased expression of RCAN1 mRNA (PMID 20938992)
- [the compound deficiency co-treated with Choline deficiency co-treated with Folic Acid deficiency] results in decreased methylation of RCAN1 gene (PMID 20938992)
- [the compound deficiency co-treated with Choline deficiency co-treated with Folic Acid deficiency] results in decreased expression of RCAN2 mRNA (PMID 20938992)
- [the compound deficiency co-treated with Choline deficiency co-treated with Folic Acid deficiency] results in increased expression of RCAN3 mRNA (PMID 20938992)
- [the compound deficiency co-treated with Choline deficiency co-treated with Folic Acid deficiency] results in increased expression of RCBTB2 mRNA (PMID 20938992)
- [the compound deficiency co-treated with Choline deficiency co-treated with Folic Acid deficiency] results in increased methylation of RCC1 gene (PMID 20938992)
- [the compound deficiency co-treated with Choline deficiency co-treated with Folic Acid deficiency] results in decreased methylation of RCHY1 gene (PMID 20938992)
- [the compound deficiency co-treated with Choline deficiency co-treated with Folic Acid deficiency] results in increased methylation of RCN2 gene (PMID 20938992)
- [the compound deficiency co-treated with Choline deficiency co-treated with Folic Acid deficiency] results in decreased expression of RDH10 mRNA (PMID 20938992)
- [the compound deficiency co-treated with Choline deficiency co-treated with Folic Acid deficiency] results in increased expression of REEP2 mRNA (PMID 20938992)
- [the compound deficiency co-treated with Choline deficiency co-treated with Folic Acid deficiency] results in increased expression of REEP5 mRNA (PMID 20938992)
- Emodin inhibits the reaction [[the compound deficiency co-treated with Choline deficiency] results in increased expression of RELA protein] (PMID 37023836)
- [the compound deficiency co-treated with Choline deficiency co-treated with Folic Acid deficiency] results in decreased methylation of RELA gene (PMID 20938992)
- [the compound deficiency co-treated with Choline deficiency] results in increased expression of RELA protein (PMID 37023836)
- rhein inhibits the reaction [[the compound deficiency co-treated with Choline deficiency] results in increased expression of RELA protein] (PMID 37023836)
- Valproic Acid inhibits the reaction [the compound results in decreased expression of RELN protein] (PMID 20442623)
- Valproic Acid inhibits the reaction [the compound results in increased methylation of RELN promoter] (PMID 15737665)
- [the compound deficiency co-treated with Choline deficiency co-treated with Folic Acid deficiency] results in decreased methylation of RELT gene (PMID 20938992)
- [the compound deficiency co-treated with Choline deficiency co-treated with Folic Acid deficiency] results in increased expression of REN1 mRNA (PMID 20938992)
- [the compound deficiency co-treated with Choline deficiency co-treated with Folic Acid deficiency] results in increased expression of RERG mRNA (PMID 20938992)
- [3,4,5,3',4'-pentachlorobiphenyl co-treated with the compound deficiency co-treated with Choline deficiency] results in decreased expression of RETN protein (PMID 28973532)
- [the compound deficiency co-treated with Choline deficiency] results in decreased expression of RETN protein (PMID 28973532)
- [the compound deficiency co-treated with Choline deficiency co-treated with Folic Acid deficiency] results in increased expression of RETNLG mRNA (PMID 20938992)
- [the compound deficiency co-treated with Choline deficiency co-treated with Folic Acid deficiency] results in decreased methylation of RFX1 gene (PMID 20938992)
- [the compound deficiency co-treated with Choline deficiency co-treated with Folic Acid deficiency] results in decreased methylation of RFX2 gene (PMID 20938992)
- [the compound co-treated with Choline co-treated with Folic Acid co-treated with Betaine co-treated with Vitamin B 12 co-treated with Zinc] results in decreased expression of RFX4 mRNA (PMID 33549593)

Compound: Methionine (MeSH D008715)
